Organism: Homo sapiens
Modification: phosphorylation

Substrates and sites (the sources may list a subunit or partner of the modifying enzyme):
- CRTC2: Ser70 [HPRD, PhosphoSite, SIGNOR; PMID 16306228, 18669648]; Ser171 [HPRD, PhosphoSite, SIGNOR; PMID 15454081, 18669648, 16306228]; Ser348 [HPRD, PhosphoSite, SIGNOR; PMID 16306228]

Enzyme: SIK3
Protein name: Serine/threonine-protein kinase SIK3